D-lyxose ketol-isomerase
KEGG ortholog K09988
Symbol: lyxA
EC: 5.3.1.15

Reactions catalysed:
- D-Xylulose <=> D-Lyxose (R01898)

Pathways:
- Pentose and glucuronate interconversions (map00040)

Functional classification:
- Enzymes > 5. Isomerases > 5.3  Intramolecular oxidoreductases > 5.3.1  Interconverting aldoses and ketoses, and related compounds > 5.3.1.15  D-lyxose ketol-isomerase

Genes in model organisms:
- Bacillus subtilis subsp. subtilis 168: ydaE

Cross-references:
- COG: COG3822
- GO: 0047828

References:
- Cho EA et al. Characterization of a novel D-lyxose isomerase from Cohnella laevoribosii RI-39 sp. nov. J Bacteriol 189:1655-63 (2007) PMID:17189362
